Pathway figure: Exosomes in Pharyngucutaneous Fistula After Total Laryngectomy
Paper: Role of Exosomes in Pharyngucutaneous Fistula After Total Laryngectomy. Li Chen, et al. Int J Nanomedicine. 2022;17:4119-4135. PMC9480600, F5
Text mining of the figure suggests these Homo sapiens genes: NLRP3, GCLC, SIRT3, AR, MTOR, AIFM1, PGAM5, KEAP1

Caption: Several modes of regulation of the NRF2 signal pathway. Reproduced from Liu Y, Yang X, Liu Y, et al. NRF2 signalling pathway: new insights and progress in the field of wound healing. J Cell Mol Med. 2021;25(13):5857–5868. © 2021 The Authors. Journal of Cellular and Molecular Medicine published by Foundation for Cellular and Molecular Medicine and John Wiley & Sons Ltd. Creative Commons CC BY license. Regulation of calcium ions (increased concentration of calcium ions can inhibit the transduction of the PI3K/AKT signal pathway due to the overexpression of HO-1), mitochondrial oxidative stress (SIRT3 expression is strengthen by the adjustment of NRF2, thereby optimizing the therapeutic effect of mesenchymal stem cells on skin wound healing), ferroptosis (lipid peroxidation is mainly achieved by the participation of NRF2 downstream target genes such as HO-1, GCLC, NQO-1, and SLC7A11), pyroptosis (activating the NRF2 pathway promotes apoptosis and inhibits the activation of NLRP3 - an inflammatory body), and autophagy (PI3K/AKT pathway activation influences the expression of NRF2 and mTOR, as well as P62 and ATG gene expression).
